MNXR115685: aldose 1-dehydrogenase (NAD(+))

Reaction: NADH (MNXM10) + D-glucono-1,5-lactone (MNXM1369177) + H(+) (MNXM1) = hexopyranose (MNXM727742) + NAD(+) (MNXM8)
Mass and charge balanced.
Compounds:
- NADH (MNXM10; chebi:57945), C21H27N7O14P2, charge -2, SMILES NC(=O)C1=CN([C@@H]2O[C@H](COP(=O)([O-])OP(=O)([O-])OC[C@H]3O[C@@H](N4C=NC5=C4N=CN=C5N)[C@H](O)[C@@H]3O)[C@@H](O)[C@H]2O)C=CC1
- D-glucono-1,5-lactone (MNXM1369177; chebi:16217), C6H10O6, charge 0, SMILES O=C1O[C@H](CO)[C@@H](O)[C@H](O)[C@H]1O
- H(+) (MNXM1; mnx:PROTON), H, charge 1, SMILES [H+]
- hexopyranose (MNXM727742; chebi:167473), C6H12O6, charge 0, SMILES OCC1OC(O)C(O)C(O)C1O
- NAD(+) (MNXM8; chebi:57540), C21H26N7O14P2, charge -1, SMILES NC(=O)C1=CC=C[N+]([C@@H]2O[C@H](COP(=O)([O-])OP(=O)([O-])OC[C@H]3O[C@@H](N4C=NC5=C4N=CN=C5N)[C@H](O)[C@@H]3O)[C@@H](O)[C@H]2O)=C1
EC numbers: 1.1.1.121 (aldose 1-dehydrogenase (NAD(+)))

The same reaction in each source database:
- MetaCyc ALDOSE-1-DEHYDROGENASE-RXN: an aldopyranose + NAD+ => an aldono-1,5-lactone + NADH + H+
- ModelSEED rxn44335: NAD + D-Hexose = NADH + H+ + D-Aldonolactones
